Organism: Homo sapiens

Causal relations, from stimulus to outcome:
SMAD3 (SMAD family member 3) is a component of SMAD3/SMAD4 (complex).
  Evidence (PMID 9843571; Homo sapiens): TGF-beta treatment initiates a kinase cascade that results in the phosphorylation of Smad3, followed by its heteromerization with Smad4 and subsequent translocation into the nucleus.

SMAD2 (SMAD family member 2) is a component of SMAD2/SMAD4 (complex); regulator modified by phosphorylation:Ser465;Ser467.
  Evidence (PMID 11274206; Homo sapiens): the receptor-regulated Smad, such as Smad2, forms a heterocomplex with the co-mediator Smad, Smad4

SMAD4 (SMAD family member 4) is a component of SMAD3/SMAD4 (complex).
  Evidence (PMID 9843571; Homo sapiens): TGF-beta treatment initiates a kinase cascade that results in the phosphorylation of Smad3, followed by its heteromerization with Smad4 and subsequent translocation into the nucleus.

SMAD4 is a component of SMAD2/SMAD4 (complex).
  Evidence (PMID 11274206; Homo sapiens): the receptor-regulated Smad, such as Smad2, forms a heterocomplex with the co-mediator Smad, Smad4

TGFB1 (Transforming growth factor beta-1 proprotein) up-regulates the activity of TGFB1 by binding.
  Evidence (PMID 16885528; Homo sapiens): The active form of TGF-beta is a dimer stabilized by hydrophobic interactions and usually further strengthened by an intersubunit disulfide bridge.

TGFB1 up-regulates TGFBR1 by binding.
  Evidence (PMID 26194464; Homo sapiens): TGF-b ligands bind to TGF-b type II receptor (TbRII), which transphosphorylates and activates TGF-b type I receptor (TbRI).

TGFB1 up-regulates the activity of TGFBR1 by binding.
  Evidence (PMID 22326956; Homo sapiens): TGF-beta signaling mediates a wide range of biological activities in development and disease. TGF-beta ligands signal through heterodimeric type I and type II receptors (TGF-beta receptor type I [TbetaRI, also known as ALK5 and TGFBR1] and TbetaRII) that are members of the serine/threonine kinase family.
  Evidence (PMID 22703233; Homo sapiens): TGFbeta signals are transmitted via a cell surface receptor complex consisting of the TGFbeta type I receptor (TbetaRI) and TGFbeta type II receptor (TbetaRII). To initiate signal transduction, TGFbeta binds to TbetaRII, which in turn recruits TbetaRI, leading to the formation of a tetrameric receptor complex.
  Evidence (PMID 22326956; Homo sapiens): In Tgfbr2fl/fl control MEPM cells, radioactive TGF-β2 ligands (12.5 kDa) bind to TβRI (53 kDa), TβRII (70 kDa), and TβRIII (100–200 kDa, highly glycosylated molecule) and form the ligand-receptor complexes of TβRI::TGF-β2 (65.5 kDa), TβRII::TGF-β2 (82.5 kDa), and TβRIII::TGF-β2 (112.5–212.5 kDa)

TGFBR1 (TGF-beta receptor type-1) up-regulates the activity of SMAD2 by phosphorylation at Ser467 (SVRCSSMs), Ser465 (SPSVRCSsMS).
  Evidence (PMID 9346908; Chlorocebus aethiops): Recently, it was demonstrated that Smad2 interacts transiently with and is a direct substrate of the transforming growth factor-beta (TGF-beta) type I receptor, TbetaRI. Phosphorylation sites on Smad2 were localized to a carboxyl-terminal fragment containing three serine residues at positions 464, 465, and 467. These results indicate that receptor-dependent phosphorylation of Smad2 on serines 465 and 467 is required in mammalian cells to permit association with Smad4 and to propagate TGF-_ signals.
  Evidence (PMID 10973958; Homo sapiens, macrophage): The pathway restricted (r)Smads (e.g. Smad1, 2, 3, and 5) are serine/threonine kinase activated proteins that interact in an unphosphorylated state with a TGF-b superfamily receptor. Upon ligand binding they are phosphorylated by the receptor and released.
  Evidence (PMID 9346908; Chlorocebus aethiops, COS-1 cell): Recently, it was demonstrated that Smad2 interacts transiently with and is a direct substrate of the transforming growth factor-_ (TGF-_) type I receptor, T_RI. Phosphorylation sites on smad2 were localized to a carboxyl-terminal fragment containing three serine residues at positions 464, 465, and 467. In this report, we show that T_RI specifically phosphorylates Smad2 on serines 465 and 467.These results indicate that receptor-dependent phosphorylation of Smad2 on serines 465 and 467 is required in mammalian cells to permit association with Smad4 and to propagate TGF-_ signals.

TGFBR1 up-regulates the activity of ZFYVE9 by binding.
  Evidence (PMID 9865696; Homo sapiens): Sara functions to recruit smad2 to the tgfbeta receptor by controlling the subcellular localization of smad2 and by interacting with the tgfbeta receptor complex

TGFBR1 up-regulates the activity of SMAD3 by phosphorylation at Ser423 (SPSIRCSsVS), Ser425 (SIRCSSVs).
  Evidence (PMID 19458083; Mus musculus, Mv1Lu cell, C2C12 cell): A major event leading to smad3 activation is the tgf-beta-induced, tbetari-mediated phosphorylation at two c-terminal serine residues, ser-423 and ser-425, which triggers dissociation of smad3 from its receptors to form a complex with smad4 and accumulate in the nucleus
  Evidence (PMID 19458083; Mus musculus, Mv1Lu cell, C2C12 cell): A major event leading to Smad3 activation is the TGF-beta-induced, TbetaRI-mediated phosphorylation at two C-terminal serine residues, Ser-423 and Ser-425, which triggers dissociation of Smad3 from its receptors to form a complex with Smad4 and accumulate in the nucleus
  Evidence (PMID 19701891; Homo sapiens): The binding of TGF‐β1 to its receptor complex activates the intracellular kinase domain of TGF‐βRII, which leads to the phosphorylation and activation of Smad2, Smad3 and Smad4 as well as non‐Smad proteins (Smad‐independent pathway)

ZFYVE9 (Zinc finger FYVE domain-containing protein 9) up-regulates the activity of SMAD2 by relocalization.
  Evidence (PMID 20515759; Homo sapiens): Smad anchor for receptor activation (SARA) is known as Smad cofactor that interacts directly with Smad2/3 and functions to recruit Smad2/3 to the TGF-beta receptor.

ZFYVE9 up-regulates the activity of SMAD3 by binding.
  Evidence (PMID 9865696; Homo sapiens): We now identify SARA (for Smad anchor for receptor activation), a FYVE domain protein that interacts directly with Smad2 and Smad3. SARA functions to recruit Smad2 to the TGFbeta receptor by controlling the subcellular localization of Smad2 and by interacting with the TGFbeta receptor complex.

ZFYVE9 up-regulates the activity of SMAD3 by relocalization.
  Evidence (PMID 20515759; Homo sapiens): Smad anchor for receptor activation (SARA) is known as Smad cofactor that interacts directly with Smad2/3 and functions to recruit Smad2/3 to the TGF-beta receptor.
  Evidence (PMID 9865696; Homo sapiens): We now identify SARA (for Smad anchor for receptor activation), a FYVE domain protein that interacts directly with Smad2 and Smad3. SARA functions to recruit Smad2 to the TGFbeta receptor by controlling the subcellular localization of Smad2 and by interacting with the TGFbeta receptor complex.

SMAD3 up-regulates the activity of SMAD3 by binding.
  Evidence (PMID 9670020; Chlorocebus aethiops): Smad2 and Smad3 form homo-oligomers upon phosphorylation by the constitutively active TGF-beta type I receptor, and this oligomerization does not require Smad4

SMAD3 up-regulates the activity of SMAD4 by binding.
  Evidence (PMID 9843571; Homo sapiens): TGF-² treatment initiates a kinase cascade that results in the phosphorylation of Smad3, followed by its heteromerization with Smad4 and subsequent translocation into the nucleus.

SMAD2 up-regulates the activity of SMAD2 by binding.
  Evidence (PMID 9670020; Homo sapiens): Smad2 and Smad3 form homo-oligomers upon phosphorylation by the constitutively active TGF-beta type I receptor, and this oligomerization does not require Smad4

SMAD2 up-regulates the activity of SMAD4 by binding; regulator modified by phosphorylation:Ser465;Ser467.
  Evidence (PMID 11274206; Homo sapiens): the receptor-regulated Smad, such as Smad2, forms a heterocomplex with the co-mediator Smad, Smad4

SMAD2/SMAD4 (complex: SMAD4, SMAD2) up-regulates M2_polarization (phenotype) (indirect).
  Evidence (PMID 22703233; Homo sapiens): Our results establish a novel biological role for TGFbeta signaling in controlling expression of genes characteristic for alternatively activated macrophages. We speculate that lack of TbetaRII signaling reduces the anti-inflammatory M2 phenotype of macrophages because of reduced expression of these products.
  Evidence (PMID 27418133; Homo sapiens): The SMAD2/3 and PI3K/AKT signaling pathways were crucial for TGF-?-induced SNAIL overexpression in THP-1 cells. These findings suggest that TGF-? skews macrophage polarization towards a M2-like phenotype via SNAIL up-regulation, and blockade of TGF-?/SNAIL signaling restores the production of pro-inflammatory cytokines

SMAD3/SMAD4 (complex: SMAD3, SMAD4) up-regulates M2_polarization (phenotype) (indirect).
  Evidence (PMID 27418133; Homo sapiens): The SMAD2/3 and PI3K/AKT signaling pathways were crucial for TGF-?-induced SNAIL overexpression in THP-1 cells. These findings suggest that TGF-? skews macrophage polarization towards a M2-like phenotype via SNAIL up-regulation, and blockade of TGF-?/SNAIL signaling restores the production of pro-inflammatory cytokines
  Evidence (PMID 22703233; Homo sapiens): Our results establish a novel biological role for TGFbeta signaling in controlling expression of genes characteristic for alternatively activated macrophages. We speculate that lack of TbetaRII signaling reduces the anti-inflammatory M2 phenotype of macrophages because of reduced expression of these products.

Genes: SMAD2, SMAD3, SMAD4, TGFB1, TGFBR1, ZFYVE9

Pathway: Macrophage: TGF beta
SIGNOR pathway: SIGNOR-MT

Transforming growth factor beta (TGF-beta) superfamily signaling plays a critical role in the regulation of cell growth, differentiation and development in a wide range of biological systems. TGFb binds its receptor with the subsequent phosphorylation of the cytoplasmic signaling molecules SMAD2 and SMAD3. Carboxy-terminal phosphorylation of Smads by activated receptors results in their partnering with the common signaling transducer SMAD4, and translocation into the nucleus. Activated Smads regulate diverse biological effects by partnering with transcription factors resulting in cell-state specific modulation of transcription.